Chondroitin sulfate biosynthesis in Rattus norvegicus (Rat)

Class: Glycan metabolism

Member: Xylosyltransferase 1, gene Xylt1, UniProt Q9EPI1, EC 2.4.2.26
  L-seryl-[protein] + UDP-alpha-D-xylose = 3-O-(beta-D-xylosyl)-L-seryl-[protein] + UDP + H(+) [RHEA:50192]
  Cofactors: a divalent metal cation
  Location: Golgi apparatus membrane; Single-pass type II membrane protein
  Evidence for the pathway: by similarity
Member: Xylosyltransferase 2, gene Xylt2, UniProt Q9EPI0, EC 2.4.2.26
  L-seryl-[protein] + UDP-alpha-D-xylose = 3-O-(beta-D-xylosyl)-L-seryl-[protein] + UDP + H(+) [RHEA:50192]
  Cofactors: Mg(2+), Mn(2+)
  Location: Golgi apparatus membrane; Single-pass type II membrane protein. Secreted
  Function: Catalyzes the first step in the biosynthesis of chondroitin sulfate, heparan sulfate and dermatan sulfate proteoglycans, such as DCN (By similarity). Transfers D-xylose from UDP-D-xylose to specific serine residues of the core protein (By similarity).
  Evidence for the pathway: by similarity
